Macroautophagy (part 2 of 2)

Organism: Homo sapiens
Source: Reactome R-HSA-1632852; GO: macroautophagy (GO:0016236)

Parent pathway: Autophagy

Steps, following the curated links (steps without a link are placed after those that make their inputs), forming a cycle whose starting point here is arbitrary, 40 in all:

Step 38: Autophagosome maturation
Equation: LC3:PE [phagophore assembly site membrane] -> LC3:PE [autophagosome membrane]
Activators (+): UVRAG complex [cytosol] | ESCRT-III [cytosol]
The mechanisms involved in the closure of the phagophore into an enclosed autophagosome are poorly understood. As the phagophore is a double-membraned structure, closure involves the fusion of a narrow opening, a process that is distinct from other membrane fusion events (Carlsson & Simonsen 2015). The topology of the phagophore is similar to that of multivesicular bodies (MVB) that form by invagination of the early endosome membrane, viral budding and cytokinesis. All of these rely on the Endosomal Sorting Complex Required for Transport (ESCRT) (Rusten et al. 2012). The ESCRT and associated proteins facilitate membrane budding away from the cytosol and subsequent cleavage of the bud neck (Hurley & Hanson 2010). Several studies have shown that depletion of ESCRT subunits or the regulatory ATPase Vps4, causes an accumulation of autophagosomes (Filimonenko et al. 2007, Lee et al. 2007, Rusten et al. 2007). Several ESCRT subunits are PI3P-binding proteins. PI3P turnover by phosphatases mediates dissociation of the early core ATGs from the phagophore membrane, appears to regulate autophagosome size and is required for closure of the phagophore to form an autophagosome (Taguchi-Atarashi et al. 2010), which suggests that ESCRTs are recruited to closing phagophores through interactions with PI3P and that PI3P levels are regulated to control phagophore closure (Carlsson & Simonsen 2015).
UVRAG is also involved in the maturation step, recruiting proteins that bring about membrane fusion such as the class C Vps proteins, which activate Rab7 thereby promoting fusion with late endosomes and lysosomes (Liang et al. 2008).
In yeast cells autophagosomes are formed at the single phagophore assembly site (PAS) next to the vacuole. In mammals, autophagosomes are formed at multiple locations in the cytoplasm and moved bidirectionally along microtubules with a bias towards the microtubule organising center (MTOC) where lysosomes are enriched. This transport requires the function of dynein motor proteins (Kimura et al. 2008). Depolymerization of microtubules or inhibition of dynein-dependent transport results in inhibition of autophagy (Kochl et al. 2006).
Where:
  LC3:PE = complex of LC3 family, PE
  LC3 family = any of MAP1LC3A, MAP1LC3B, MAP1LC3C, GABARAP, GABARAPL1, GABARAPL2, GABARAPL3
  PE = phosphatidylethanolamine zwitterion
  UVRAG complex = complex of PIK3C3, BECN1, PIK3R4, UVRAG
  ESCRT-III = complex of CHMP4, CHMP7, CHMP2, CHMP3, CHMP6
  CHMP4 = any of CHMP4A, CHMP4B, CHMP4C
  CHMP2 = any of CHMP2A, CHMP2B
PMID: 22193162, 17984323, 18388399, 16420522, 17683935, 20059746, 20588296, 25568151, 17935992, 18552835
Follows, from another pathway: LC3 binds the autophagosome membrane Atg5-Atg12 complex (in PINK1-PRKN Mediated Mitophagy); LC3 binds the autophagosome membrane Atg5-Atg12 complex (in Receptor Mediated Mitophagy)

Step 39: ATG5:ATG12 binds ATG16L2
Equation: GlyK130-ATG5:ATG12 + ATG16L2 -> ATG12:ATG5:ATG16L2
Location: cytosol
ATG16L2 binds the complex ATG5:ATG12, as originally shown in a mouse model system (Ishibashi et al. 2011) and subsequently confirmed with human proteins (Wible et al. 2019). Formation of the ATG16L2:ATG5:ATG12 complex interferes with the formation of the ATG16L1:ATG5:ATG12 complex and the subsequent formation of autophagosomes (Ishibashi et al. 2011, Wible et al. 2019, reviewed in Don Wai Luu et al. 2022). Knockdown of ATG16L2 in human neuroblastoma cell line H4 increases autophagy flux, corroborating the role of ATG16L2 as a negative regulator of autophagy (Lipinski et a. 2010).
The role of ATG16L2 in the regulation of autophagy was reported to be tissue-specific (Khor et al. 2019) and may differ under resting and stress conditions (Wang et al. 2022). Atg16l2 knockout mice are viable (Khor et al. 2019). In conditionally Atg16l1-knockout mouse T lymphocytes, the knockout of Atg16l2 does not exacerbate the Atg16l1-knockout phenotype (Khor et al. 2019). In the intestinal epithelium, the conditional knockout phenotype of Atg16l1 is reversed by the knockout of Atg16l2 (Khor et al. 2019). Knockout of Atg16l2 alone alters the cellular architecture of mouse intestinal epithelium, causing a significant decrease in the number of Paneth cells, which are known to secrete antimicrobials and function in intestinal barrier maintenance (Khor et al. 2019).
Besides its role in autophagy, ATG16L2 is also implicated in the innate immune response to intracellular pathogens where it was shown to regulate the activation of NLRP3 inflammasomes (Wang et al. 2022) and NLRC4 inflammasomes (Wen et al. 2024).
Where:
  GlyK130-ATG5:ATG12 = complex of ATG12, GlyK130-ATG5
  GlyK130-ATG5: with N6-glycyl-L-lysine at 130
  ATG12:ATG5:ATG16L2 = complex of GlyK130-ATG5:ATG12, ATG16L2
PMID: 35426127, 22082872, 20627085, 39175123, 31636955, 31451676, 35239457

Step 40: Rheb in the MTORC1 complex hydrolyses GTP
Equation: MTORC1:Ragulator:Rag:GNP:RHEB:GTP -> Inactive mTORC1 complex
Location: lysosomal membrane
Catalysed by: MTORC1:Ragulator:Rag:GNP:RHEB:GTP, GTPase activity (active unit: Rheb) (EC 3.6.5.-)
Activators (+): TSC1:p-S1387-TSC2 [cytosol]
When cellular energy is depleted AMPK is activated and inhibits mTORC1 via phosphorylation of both TSC2 and Raptor (Gwinn et al. 2008). Phosphorylation of TSC2 increases its GAP activity on GTP-bound Rheb, enhancing the intrinsic GTPase activity of Rheb. Rheb converts its bound GTP to GDP which diminishes its stimulation of mTORC1 and thereby decreases mTORC1 kinase activity. AMPK also phosphorylates the mTORC1 component RPTOR (Raptor), which promotes its dissociation from the ULK1 complex. Both effects of AMPK lead to a reduction in S758 phosphorylation on ULK1 (Shang et al. 2011). The S758-unphosphorylated ULK1 is able to associate with, and be activated by, AMPK (Egan et al. 2011).
This event is positively regulated by the phosphorylation of the TSC complex by p-AMPK.
Where:
  MTORC1:Ragulator:Rag:GNP:RHEB:GTP = complex of Ragulator:Rag:GNP heterodimers:mTORC1, RHEB:GTP
  Ragulator:Rag:GNP heterodimers:mTORC1 = complex of Ragulator:RagA,B:GTP:RagC,D:GDP:SLC38A9, MLST8:MTOR:RPTOR
  Ragulator:RagA,B:GTP:RagC,D:GDP:SLC38A9 = complex of SLC38A9, Ragulator:RagA,B:GTP:RagC,D:GDP
  Ragulator:RagA,B:GTP:RagC,D:GDP = complex of RagA,B:GTP:RagC,D:GDP, Ragulator
  RagA,B:GTP:RagC,D:GDP = complex of RRAGC,RRAGD:GDP, RRAGA, RRAGB:GTP
  RRAGC,RRAGD:GDP = any of RRAGC:GDP, RRAGD:GDP
  RRAGC:GDP = complex of RRAGC, GDP
  RRAGD:GDP = complex of RRAGD, GDP
  RRAGA, RRAGB:GTP = any of RRAGA:GTP, RRAGB:GTP
  RRAGA:GTP = complex of GTP, RRAGA
  RRAGB:GTP = complex of GTP, RRAGB
  Ragulator = complex of LAMTOR4, LAMTOR2, LAMTOR3, LAMTOR1, LAMTOR5
  MLST8:MTOR:RPTOR = complex of mTOR, RPTOR, mLst8
  RHEB:GTP = complex of GTP, Rheb
  Inactive mTORC1 complex = complex of RHEB:GDP, Ragulator:Rag:GNP heterodimers:mTORC1
  RHEB:GDP = complex of GDP, Rheb
  TSC1:p-S1387-TSC2 = complex of TSC1, 2 p-S1387-TSC2
  p-S1387-TSC2: with O-phospho-L-serine at 1387
PMID: 21383122, 18439900, 21460621
Follows, from another pathway: Formation of active mTORC1 complex (in MTOR signalling); p-AMPK phosphorylates TSC1:TSC2 (in Energy dependent regulation of mTOR by LKB1-AMPK)

Members (sub-pathways included) (125): AMBRA1, ARL13B, ATG10, ATG101, ATG12, ATG13, ATG14, ATG16L1, ATG16L2, ATG3, ATG4A, ATG4B, ATG4C, ATG4D, ATG5, ATG7, ATG9A, ATG9B, ATM, BECN1, CETN1, CFTR, CHMP2A, CHMP2B, CHMP3, CHMP4A, CHMP4B, CHMP4C, CHMP6, CHMP7, CSNK2A1, CSNK2A2, CSNK2B, DYNC1H1, DYNC1I1, DYNC1I2, DYNC1LI1, DYNC1LI2, DYNLL1, DYNLL2, EPAS1, FUNDC1, GABARAP, GABARAPL1, GABARAPL2, GABARAPL3, HDAC6, HSF1, HSP90AA1, HSPA8, IFT88, LAMTOR1, LAMTOR2, LAMTOR3, LAMTOR4, LAMTOR5, MAP1LC3A, MAP1LC3B, MAP1LC3C, MFN1, MFN2, MLST8, MTERF3, MTMR14, MTMR3, MTOR, NBR1, OPTN, PARK7, PCNT, PEX5, PGAM5, PIK3C3, PIK3R4, PINK1, PLIN2, PLIN3, PRKAA1, PRKAA2, PRKAB1, PRKAB2, PRKAG1, PRKAG2, PRKAG3, PRKN, RB1CC1, RHEB, RPS27A, RPTOR, RRAGA, RRAGB, RRAGC, RRAGD, SLC38A9, SQSTM1, SRC, TBK1, TOMM20, TOMM22, TOMM40, TOMM5, TOMM6, TOMM7, TOMM70, TSC1, TSC2, UBA52, UBB, UBC, UBE2D2, UBE2D3, UBE2L3, UBE2N, UBE2V1, ULK1, USP30, UVRAG, VCP, VDAC1, VDAC2, VDAC3, WDR45, WDR45B, WIPI1, WIPI2